MNXR131835: protein-disulfide reductase (glutathione)

Reaction: glutathione disulfide (MNXM1371191) + RNase A (MNXM169018) = Glutathionylated RNase A (MNXM167837) + glutathione (MNXM490899)
Not balanced or not checked.
Compounds:
- glutathione disulfide (MNXM1371191; chebi:58297), C20H30N6O12S2, charge -2, SMILES [NH3+][C@@H](CCC(=O)N[C@@H](CSSC[C@H](NC(=O)CC[C@H]([NH3+])C(=O)[O-])C(=O)NCC(=O)[O-])C(=O)NCC(=O)[O-])C(=O)[O-]
- RNase A (MNXM169018; sabiorkM:28525), C9H14N4O3, charge 0, SMILES NCCC(O)=NC(CC1=CN=CN1)C(=O)O
- Glutathionylated RNase A (MNXM167837; sabiorkM:28526)
- glutathione (MNXM490899; chebi:57925), C10H16N3O6S, charge -1, SMILES [NH3+][C@@H](CCC(=O)N[C@@H](CS)C(=O)NCC(=O)[O-])C(=O)[O-]
EC numbers: 1.8.4.2 (protein-disulfide reductase (glutathione))

The same reaction in each source database:
- SABIO-RK 13197: Reduced glutathione + Glutathionylated RNase A = Oxidized glutathione + RNase A
